Recent Advances in Understanding the Mechanisms of Elemene in Reversing Drug Resistance in Tumor Cells: A Review
Recent Advances in Understanding the Mechanisms of Elemene in Reversing Drug Resistance in Tumor Cells: A Review. Tiantian Tan, et al. Molecules. 2021 Oct;26(19):5792. PMC8510449, F7

Pathways of elemene reversing drug resistance through regulation of the cell cycle pathway. β-Elemene blocks the G2–M cell cycle by regulating the cell cycle G2 checkpoint. Cyclin B1 and Cdc2, the cell cycle G2 checkpoints, are inactivated by an increase in Wee1 kinase phosphorylation, decreased Cdc25C dephosphorylation, and increased Cdc2 and Cdc25C phosphorylation. The symble ↑ indicates upregulated expression. The symble ↓ indicates downregulated expression.

Possible Homo sapiens genes, matched automatically to the figure's text: WEE1, CCNB1, CDC25C
Possible Mus musculus genes, matched automatically to the figure's text: Wee1, Ccnb1, Cdc25c
